EC 3.2.1.22: alpha-galactosidase

Other names: melibiase
Class: Hydrolases (EC 3.-.-.-) > Glycosylases (EC 3.2.-.-) > Glycosidases, i.e. enzymes hydrolyzing O- and S-glycosyl compounds (EC 3.2.1.-)
Reaction catalysed:
- Hydrolysis of terminal, non-reducing alpha-D-galactose residues in alpha-D-galactosides, including galactose oligosaccharides, galactomannans and galactolipids
Rhea reactions: a globoside Gb3Cer (d18:1(4E)) + H2O = a beta-D-Gal-(1->4)-beta-D-Glc-(1<->1)-Cer(d18:1(4E)) + D-galactose (RHEA:21112)
Comments:
- Also hydrolyzes alpha-D-fucosides.
- Formerly EC 3.2.1.47.
Cofactors recorded on its proteins: NAD(+) (12), Mg(2+) (9), Mn(2+) (4), Ca(2+) (2)
Pathways recorded on its proteins:
- Glycan degradation (1)

Swiss-Prot proteins (91 in 53 organisms):
- Akkermansia muciniphila (strain ATCC BAA-835 / DSM 22959 / JCM 33894 / BCRC 81048 / CCUG 64013 / CIP 107961 / Muc): glaA (B2UL12), glaB (B2UNU8)
- Arabidopsis thaliana (Mouse-ear cress): AGAL1 (Q9FT97), AGAL2 (Q8RX86), AGAL3 (Q8VXZ7)
- Aspergillus clavatus (strain ATCC 1007 / CBS 513.65 / DSM 816 / NCTC 3887 / NRRL 1 / QM 1276 / 107): aglA (A1CBW8), aglB (A1C5D3)
- Aspergillus fischeri (strain ATCC 1020 / DSM 3700 / CBS 544.65 / FGSC A1164 / JCM 1740 / NRRL 181 / WB 181) (Neosartorya fischeri): aglA (A1DDD8), aglB (A1D0A3), aglD (A1D9S3)
- Aspergillus flavus (strain ATCC 200026 / FGSC A1120 / IAM 13836 / NRRL 3357 / JCM 12722 / SRRC 167): aglA (B8MWJ5), aglB (B8N306), aglC (B8NWY6), aglD (B8N7Z0)
- Aspergillus fumigatus (strain ATCC MYA-4609 / CBS 101355 / FGSC A1100 / Af293) (Neosartorya fumigata): aglA (Q4WVZ3), aglB (Q4WE86), aglD (A4DA70)
- Aspergillus fumigatus (strain CBS 144.89 / FGSC A1163 / CEA10) (Neosartorya fumigata): aglB (B0Y224), aglD (B0YEK2)
- Aspergillus nidulans (strain FGSC A4 / ATCC 38163 / CBS 112.46 / NRRL 194 / M139) (Emericella nidulans): agl8 (C8VJZ7), aglB (Q5AVQ6), aglC (Q5AU92), aglD (Q5AX28), aglG (Q5ARP5)
- Aspergillus niger: aglA (P28351), aglB (Q9Y865), aglC (Q9UUZ4)
- Aspergillus niger (strain ATCC MYA-4892 / CBS 513.88 / FGSC A1513): aglA (A2QL72), aglB (A2QEJ9), aglD (A2R2S6)
- Aspergillus oryzae (strain ATCC 42149 / RIB 40) (Yellow koji mold): aglA (Q2UT06), aglB (Q2UJ97), aglC (Q2TW69), aglD (Q2UI87)
- Aspergillus terreus (strain NIH 2624 / FGSC A1156): aglA (Q0CPK2), aglC (Q0CVH2), aglD (Q0CVX4), aglG (Q0CEF5)
- Bacillus subtilis (strain 168): melA (O34645)
- Bacteroides fragilis (strain ATCC 25285 / DSM 2151 / CCUG 4856 / JCM 11019 / LMG 10263 / NCTC 9343 / Onslow / VPI 2553 / EN-2): glaA (Q5L7M8), glaB (Q5LGZ8)
- Bacteroides fragilis (strain YCH46): glaA (Q64MU6), glaB (Q64XV2)
- Bacteroides thetaiotaomicron (strain ATCC 29148 / DSM 2079 / JCM 5827 / CCUG 10774 / NCTC 10582 / VPI-5482 / E50): BT_1871 (Q8A6L0), glaA (Q8A2Z5), glaB (Q89ZX0)
- Capsicum annuum var. annuum (Red pepper): P86073
- Cellvibrio japonicus (strain Ueda107) (Pseudomonas fluorescens subsp. cellulosa): agaA (B3PGJ1)
- Coffea arabica (Arabian coffee): Q42656
- Cyamopsis tetragonoloba (Guar) (Cluster bean): P14749
- Dictyostelium discoideum (Social amoeba): melA (Q55B10)
- Escherichia coli: rafA (P16551)
- Escherichia coli (strain K12): melA (P06720)
- Geobacillus stearothermophilus (Bacillus stearothermophilus): agaA (Q9ALJ4)
- Homo sapiens (Human): GLA (P06280), MYORG (Q6NSJ0)
- Lachancea cidri (Yeast) (Zygosaccharomyces cidri): MEL (Q99172)
- Lactobacillus acidophilus (strain ATCC 700396 / NCK56 / N2 / NCFM): melA (G1UB44)
- Mediterraneibacter gnavus (Ruminococcus gnavus): agaSK (G4T4R7)
- Mus musculus (Mouse): Gla (P51569), Myorg (Q69ZQ1)
- Oryza sativa subsp. japonica (Rice): Os10g0493600 (Q9FXT4)
- Parabacteroides distasonis (strain ATCC 8503 / DSM 20701 / CIP 104284 / JCM 5825 / NCTC 11152): glaB (A6LFT2)
- Pediococcus pentosaceus: agaR (P43467), agaS (P43469)
- Penicillium simplicissimum (Spicaria simplicissima): agl1 (O94221)
- Peterkaempfera griseoplana (Streptacidiphilus griseoplanus): glaA (B1V8K7)
- Phocaeicola vulgatus (strain ATCC 8482 / DSM 1447 / JCM 5826 / CCUG 4940 / NBRC 14291 / NCTC 11154) (Bacteroides vulgatus): glaB1 (A6KWM0), glaB2 (A6L2M8)
- Rasamsonia emersonii (Thermophilic fungus) (Talaromyces emersonii): A7XZT2
- Rhizobium meliloti (strain 1021) (Ensifer meliloti) (Sinorhizobium meliloti): melA (Q9X4Y0)
- Saccharolobus solfataricus (strain ATCC 35092 / DSM 1617 / JCM 11322 / P2) (Sulfolobus solfataricus): galS (Q97U94)
- Saccharomyces cerevisiae (Baker's yeast): MEL1 (P04824), MEL2 (P41945), MEL5 (P41946), MEL6 (P41947)
- Saccharomyces mikatae (Yeast): MEL (Q11129)
- Saccharomyces paradoxus (Yeast) (Saccharomyces douglasii): MEL (Q09187)
- Saccharomyces pastorianus (strain ATCC 76529 / Carlsberg bottom yeast no.1 / CBS 1513 / CLIB 176 / NBRC 1167 / NCYC 396 / NRRL Y-12693) (Saaz-type lager yeast) (Saccharomyces carlsbergensis): MEL (Q03647)
- Salmonella typhimurium (strain LT2 / SGSC1412 / ATCC 700720): melA (P30877)
- Schizosaccharomyces pombe (strain 972 / ATCC 24843) (Fission yeast): mel1 (Q9URZ0)
- Shewanella woodyi (strain ATCC 51908 / MS32): glaA (B1KD83)
- Streptococcus mutans serotype c (strain ATCC 700610 / UA159): aga (P27756)
- Streptomyces avermitilis (strain ATCC 31267 / DSM 46492 / JCM 5070 / NBRC 14893 / NCIMB 12804 / NRRL 8165 / MA-4680): glaA (Q826C5)
- Streptomyces bingchenggensis (strain BCW-1): SBI_01652 (D7CFN7)
- Thermotoga maritima (strain ATCC 43589 / DSM 3109 / JCM 10099 / NBRC 100826 / MSB8): galA (G4FEF4)
- Torulaspora delbrueckii (Yeast) (Candida colliculosa): MEL (Q9UVD6)
- Trichoderma reesei (Filamentous fungus) (Hypocrea jecorina): agl2 (Q92457), agl3 (Q92451)
- Verticillium dahliae (strain VdLs.17 / ATCC MYA-4575 / FGSC 10137) (Verticillium wilt): GAL4 (G2X420)
- Zygotorulaspora mrakii (Zygosaccharomyces mrakii): MEL (Q9P4V4)
